Organism: Homo sapiens
Source: CORUM
Purification: x-ray crystallography
Reference: PMID 23512657

Subunits (2):
- CIC (capicua transcriptional repressor): Protein capicua homolog
- ATXN1 (ataxin 1): Ataxin-1

Complex: ATXN1-CIC complex
Synonyms: Ataxin-1-Capicua complex
